Cadmium Chloride
Mizuhopecten yessoensis, Comparative Toxicogenomics Database, MeSH D019256

Cadmium Chloride results in increased expression of mRNA:
- A2M, AARS1, ABCA3, ABCB1, ABCB10, ABCB6, ABCC1, ABCC12, ABCD4, ABCG2, ACAA1, ACAD8, ACADM, ACOT8, ACOX2, ADGRB1, AGXT2, AHCY, AIFM1, ALAD, ALDH9A1, ALG3, ALG5, ALOX5, ALPL, ANAPC11, ANAPC2, ANAPC5, ANPEP, AOC2, AQP8, ASMT, ATIC, ATP6V0B, ATP6V1D, ATP6V1F, AVP, BAAT, BAIAP2, BCO1, BLVRA, BMS1, BTD, BUB1, C1D, C1QBP, CARS1, CCNB1, CCS, CENPS, CFL1, CHDH, CHERP, CHMP2B, CHST15, CLCA1, CLCA4, COQ7, COX15, COX17, CPOX, CRYAB, CRYL1, CS, CTSA, CTSC, CTSL, CTU1, CWC15, CYCA, CYP17, CYP17A1, CYP1A1, CYP26A1, CYP27B1, CYP8B1, DAD1, DDO, DDX5, DECR2, DEGS1, DGAT1, DHCR7, DHODH, DIS3, DLD, DNAJA1, DNAJC3, EIF2B1, EIF2B3, EIF2B5, EIF2S1, EIF2S2, EIF2S3, EIF3B, EIF3D, EIF3E, EIF3F, EIF5, ELK1, EMG1, EPRS1, ETF1, EXOSC2, EXOSC3, EXOSC5, FARSA, FARSB, FASN, FBL, FLNA, FMN2, FST, GALNS, GARS1, GART, GBA1, GCLC, GHRA, GLA, GLO1, GNL2, GNL3, GNPAT, GTF2B, GTF2F1, GTF2H3, GTF2H4, GUSB, GYAR, HACL1, HADHB, HEATR1, HEPH, HLCS, HMBS, HMGCR, HSD17B8, HSPBP1, HSPD1, HTR4, IFI30, IMP3, ISYNA1, KARS1, KAT5, KPNA2, KPNB1, LAMB2, LAP3 (PMID 23741332)
- LIPA, LSG1, MAGOH, MAN2B1, MANBA, MAPKAPK2, MARS1, MECOM, MGAM, MLH1, MOCS3, MPHOSPH6, MPV17L, MTFMT, MTNR1A, MTTP, MYC, MYLK, NCEH1, NDUFA7, NFS1, NMD3, NOB1, NOG, NOL6, NOP56, NOP58, NPC2, NPHS1, NPLOC4, NSFL1C, NT5E, ODC1, PAX6, PC, PDXK, PELO, PEMT, PGD, PHKG1, PIGZ, PISD, PLAA, POLH, POLL, POLR1C, POLR1E, POLR1F, POLR1H, POLR2F, POLR2L, POLR3A, POLR3B, POLR3K, POMGNT1, POP7, PPIL2, PRCP, PRKCSH, PRMT5, PSAT1, PSMA6, PSMC2, PSMC4, PSMC5, PSMC6, PSMD13, PSMD14, PSMD2, PSMD3, PSMD4, PSMD6, PSMD8, PTGDS, PTGIR, PWP2, PXN, PYM1, RAN, RARS1, RBM17, RBM28, RCL1, RETSAT, RGS3, RIOK1, RIOK2, RPA1, RPA2, RPL4, RPS11, RRP7A, RUNX1, RUVBL1, SAR1, SARS1, SCD, SCNN1A, SEC62, SELENOI, SF3A2, SF3B2, SFRP5, SGK1, SIL1, SLC10A2, SLC12A2, SLC30A1, SMPD1, SNF8, SNRPB, SNRPE, SOAT1, SOCS5, SPCS2, SPO11, SRD5A1, SREBF1, SRM, SRR, SSR1, SSR3, STEAP2, STIP1, SUGT1, SULT2A1, TAF5, TAF9, TBL3, TBXAS1, TFG, TGS1, TKT, TMPRSS13, TNFRSF11B, TPMT, TRIT1, TRNT1, TRPM7, TUFM, UBE2G2, UBE2M, UBE2S, UBE3C, UFD1, UPRT, URM1, UROD, UROS, UTP4 (PMID 23741332)
- VDR, VHL, VNN1, VPS37B, WBP1, WDR3, WDR36, WDR75, WNT8, XPO5, XPOT, XRN2, YARS1, YKT6, ZNF268 (PMID 23741332)

Cadmium Chloride results in decreased expression of mRNA:
- AASDH, ACMSD, ADCY9, ADGRB1, AGL, ALLC, ANAPC7, AOC1, ASS1, B3GALT2, BCL2L13, BHMT, BRIP1, CAHZ, CAV1, CHRM3, CHST11, CHST2, CMPK2, COASY, CRHR2, DAAM1, DAPK1, DHCR24, DHRS3, DNMT1, DPM2, DTX1, DYNC1H1, ECHS1, FABP7, FANCD2, FBXO43, GDA, GIMAP1, GLDC, GLS, GLUL, GLYCTK, GPD1, GPT, H2A, HEXB, HPD, HPGD, HTR7, ITGB6, JAK2, KCNMA1, KCNQ1, KMO, LRAT, MAPT, MARCO, MIOX, MLH3, MTHFD2, MYD88, NADSYN1, NFATC1, NFKBIA, ONECUT1, ORC2, PARP1, PIP5KL1, PLA2G7, POLA2, PRODH2, PRPF38B, PSTPIP1, PTGER4, PTH1R, RDH5, RNASEH2A, RRAS2, SCLY, SDS, SLC25A10, SMS, STING1, STS, TDH, TLR1, TLR4, TNFSF10, TYR, WNT11, ZFYVE9, ZMAT3 (PMID 23741332)

Cadmium Chloride affects the expression of mRNA:
- B4GALT3, HSD11B1, STX16, TRIM25, Y-X1C (PMID 23741332)

Cadmium Chloride results in increased expression of protein:
- ACTN, ARHGAP30, THEMIS2 (PMID 20437039)
- CYP3A (PMID 23741332)

Cadmium Chloride results in decreased expression of protein:
- UNC-15 (PMID 20437039)
